# 10-epi-Eupatoroxin
KEGG compound C09447

Properties:
Formula: C20H24O8
Exact mass: 392.1471
Mol weight: 392.40

Classification:
Phytochemical compounds > Terpenoids > Sesquiterpenoids (C15) > Guaianolide

Cross-references:
CAS: 20071-54-9
PubChem: 11638
ChEBI: 708
KNApSAcK: C00003280
J-GLOBAL: J2.769.864F
